Kinetic measurements of one enzymatic reaction
Rattus norvegicus: dodecenoyl-CoA isomerase (EC 5.3.3.8), Ehhadh (P07896). Source: Functional characterization of Delta3,Delta2-enoyl-CoA isomerases from rat liver (PMID 11781327).
  - forward direction; tissue liver; rate law Michaelis-Menten; pH 8, 25 °C; Km(cis-3-Tetradecenoyl-CoA) 4.5e-05 ± 2.5e-06 M, kcat/Km(cis-3-Tetradecenoyl-CoA) 6e+04 M^-1 s^-1, kcat 2.7 ± 1.1 s^-1
Rattus norvegicus: dodecenoyl-CoA isomerase (EC 5.3.3.8), Eci1 (P23965). Source: Functional characterization of Delta3,Delta2-enoyl-CoA isomerases from rat liver (PMID 11781327).
  - forward direction; tissue liver; rate law Michaelis-Menten; pH 8, 25 °C; Km(cis-3-Tetradecenoyl-CoA) 5.7e-05 ± 6e-06 M, kcat/Km(cis-3-Tetradecenoyl-CoA) 1.7e+06 M^-1 s^-1, kcat 98 ± 4.8 s^-1
Rattus norvegicus: dodecenoyl-CoA isomerase (EC 5.3.3.8), Eci2 (Q5XIC0). Source: Functional characterization of Delta3,Delta2-enoyl-CoA isomerases from rat liver (PMID 11781327).
  - forward direction; tissue liver; rate law Michaelis-Menten; pH 8, 25 °C; kcat 210 ± 22 s^-1, Km(cis-3-Tetradecenoyl-CoA) 2.1e-05 ± 5.9e-06 M, kcat/Km(cis-3-Tetradecenoyl-CoA) 1e+07 M^-1 s^-1

Reaction: cis-3-Tetradecenoyl-CoA <-> trans-Tetradec-2-enoyl-CoA (SABIO-RK)
MetaNetX Reaction: MNXR133926